RHEA:21132: xanthine oxidase

Enzyme classification: EC 1.17.3.2, xanthine oxidase
Equation: xanthine + O2 + H2O = urate + H2O2
Left side:
- xanthine [9H-xanthine]: CHEBI:17712; formula C5H4N4O2, charge 0; SMILES O=c1[nH]c(=O)c2nc[nH]c2[nH]1
- O2 [dioxygen]: CHEBI:15379; formula O2, charge 0; SMILES O=O
- H2O [water]: CHEBI:15377; formula H2O, charge 0; SMILES O
Right side:
- urate [7,9-dihydro-1H-purine-2,6,8(3H)-trione]: CHEBI:17775; formula C5H4N4O3, charge 0; SMILES O=c1[nH]c(=O)c2[nH]c(=O)[nH]c2[nH]1
- H2O2 [hydrogen peroxide]: CHEBI:16240; formula H2O2, charge 0; SMILES OO
Reaction SMILES (left to right): O=C1NC(=O)C2=C(NC=N2)N1.O=O.[H]O[H]>>O=C1NC(=O)C2=C(N1)NC(=O)N2.[H]OO[H]
Status: approved, chemically balanced.
Gene Ontology function: GO:0004855 xanthine oxidase activity
Cross-references: Reactome R-HSA-74258.6; MetaCyc XANTHINE-OXIDASE-RXN; KEGG R02107

Enzymes curated in Swiss-Prot (6 proteins, 6 organisms):
- Bos taurus (Bovine): XDH, Xanthine dehydrogenase/oxidase (P80457; experimental; PMID:11005854, PMID:12421831, PMID:15148401, PMID:4352904)
- Homo sapiens (Human): XDH, Xanthine dehydrogenase/oxidase (P47989; experimental; PMID:17301077, PMID:8670112)
- Rattus norvegicus (Rat): Xdh, Xanthine dehydrogenase/oxidase (P22985; experimental; PMID:15878860, PMID:17301076)
- Felis catus (Cat) (Felis silvestris catus): XDH, Xanthine dehydrogenase/oxidase (Q9MYW6; by similarity)
- Gallus gallus (Chicken): XDH, Xanthine dehydrogenase/oxidase (P47990; by similarity)
- Mus musculus (Mouse): Xdh, Xanthine dehydrogenase/oxidase (Q00519; by similarity)

Literature: PMID:17301077, PMID:19388706, PMID:18513323, PMID:20050623, PMID:21077683, PMID:20615869, PMID:11092937
